MNXR157991: reaction in the MetaNetX namespace

Reaction: But-2-enoyl-[acyl-carrier protein] (MNXM1092589) + H2O (WATER) = (3R)-3-Hydroxybutanoyl-[acyl-carrier protein] (MNXM1093085)
Not balanced or not checked.
Compounds:
- But-2-enoyl-[acyl-carrier protein] (MNXM1092589; biggM:b2eacp)
- H2O (WATER; mnx:WATER), H2O, charge 0, SMILES [H]O[H]
- (3R)-3-Hydroxybutanoyl-[acyl-carrier protein] (MNXM1093085; biggM:h3bacp)

The same reaction in each source database:
- BiGG H3BT: H2O H2O + But-2-enoyl-[acyl-carrier protein] = (3R)-3-Hydroxybutanoyl-[acyl-carrier protein]
